KRT8: pathway-derived functional interactions
Reactome functional interaction network. Organism: Homo sapiens.

KRT8 is acted on by [activation] MAPK11, MAPK14.
KRT8 is functionally linked, without direction, to [same complex, shared input] KRT10, KRT12, KRT13, KRT14, KRT15, KRT16, KRT17, KRT18, KRT19, KRT20, KRT23, KRT24, KRT25, KRT26, KRT27, KRT28, KRT31, KRT32, KRT33A, KRT33B, KRT34, KRT35, KRT36, KRT37, KRT38, KRT39, KRT40, KRT9.